# USP10 (ubiquitin specific peptidase 10)

Organism: Homo sapiens
Source: CollecTRI2
Regulator class: candidate transcription cofactor
Content: signed links from curated resources and from text mining of abstracts (ExTRI2); counts in brackets are statements of an increase or a decrease

Activated targets (38):
- AICDA (activation induced cytidine deaminase): ExTRI2 (2 up, 0 down); PMID 34983926
- AKT1 (AKT serine/threonine kinase 1): ExTRI2; PMID 35124974
- ANLN (anillin, actin binding protein): ExTRI2; PMID 36526897
- AXIN1 (axin 1): ExTRI2; PMID 37873736
- CD274 (CD274 molecule): ExTRI2; PMID 35271750
- CD44 (CD44 molecule (IN blood group)): ExTRI2; PMID 37755617
- CDK4 (cyclin dependent kinase 4): ExTRI2; PMID 37055530
- CDK6 (cyclin dependent kinase 6): ExTRI2; PMID 37055530
- CFTR (CF transmembrane conductance regulator): ExTRI2 (2 up, 1 down); PMID 20215869, 19398555
- CPT1A (carnitine palmitoyltransferase 1A): ExTRI2; PMID 36632454
- E2F1 (E2F transcription factor 1): ExTRI2; PMID 37055530
- EPCAM (epithelial cell adhesion molecule): ExTRI2; PMID 37755617
- G3BP1 (G3BP stress granule assembly factor 1): ExTRI2; PMID 11439350, 37161291
- G3BP2 (G3BP stress granule assembly factor 2): ExTRI2; PMID 29378906
- GPX4 (glutathione peroxidase 4): ExTRI2 (3 up, 0 down); PMID 37860888
- IL6 (interleukin 6): ExTRI2; PMID 37436447
- KLF4 (KLF transcription factor 4): ExTRI2 (2 up, 0 down); PMID 31748695, 37704841
- LGALS9 (galectin 9): ExTRI2; PMID 35271750
- MAP1LC3B (microtubule associated protein 1 light chain 3 beta): ExTRI2 (2 up, 0 down); PMID 33577797
- MAPT (microtubule associated protein tau): ExTRI2; PMID 35987808
- MSI2 (musashi RNA binding protein 2): ExTRI2; PMID 30604502
- NFE2L2 (NFE2 like bZIP transcription factor 2): ExTRI2; PMID 34412625
- NUTF2 (nuclear transport factor 2): ExTRI2; PMID 37161291
- POU5F1 (POU class 5 homeobox 1): ExTRI2; PMID 37755617
- PRKAA2 (protein kinase AMP-activated catalytic subunit alpha 2): ExTRI2; PMID 26876938
- PTEN (phosphatase and tensin homolog): ExTRI2 (4 up, 0 down); PMID 34416231, 37919637, 36385557
- RAF1 (Raf-1 proto-oncogene, serine/threonine kinase): ExTRI2; PMID 30281322
- SIRT6 (sirtuin 6): ExTRI2 (5 up, 1 down); PMID 37860888, 29698567, 24332849, 34412625, 35727596
- SKP2 (S-phase kinase associated protein 2): ExTRI2 (2 up, 0 down); PMID 37915040, 34599966, 31044085
- SNAI2 (snail family transcriptional repressor 2): ExTRI2 (2 up, 0 down); PMID 29803676
- SNCA (synuclein alpha): ExTRI2; PMID 30469013
- SOX2 (SRY-box transcription factor 2): ExTRI2; PMID 37755617
- TBX21 (T-box transcription factor 21): ExTRI2; PMID 24845384
- TCF4 (transcription factor 4): ExTRI2; PMID 37863330
- TNF (tumor necrosis factor): ExTRI2; PMID 37436447
- TP53 (tumor protein p53): ExTRI2 (6 up, 3 down); PMID 30107050, 34223980, 31695837, 24998844, 20096447, 20144755, 20720457, 28587923 and 4 more
- VIM (vimentin): ExTRI2 (2 up, 0 down); PMID 29803676
- YAP1 (Yes1 associated transcriptional regulator): ExTRI2 (4 up, 0 down); PMID 38150085, 37184153, 32217697

Repressed targets (19):
- ABCG2 (ATP binding cassette subfamily G member 2 (JR blood group)): ExTRI2; PMID 37919637
- CCND1 (cyclin D1): ExTRI2 (1 up, 1 down); PMID 33184448
- CDKN1A (cyclin dependent kinase inhibitor 1A): ExTRI2 (1 up, 1 down); PMID 34223980, 27062045
- EIF2AK3 (eukaryotic translation initiation factor 2 alpha kinase 3): ExTRI2; PMID 36543867
- ERN1 (endoplasmic reticulum to nucleus signaling 1): ExTRI2; PMID 36543867
- GDF10 (growth differentiation factor 10): ExTRI2; PMID 36543867
- GPHB5 (glycoprotein hormone subunit beta 5): ExTRI2; PMID 28851806
- HIF1A (hypoxia inducible factor 1 subunit alpha): ExTRI2 (1 up, 1 down); PMID 37371055
- IKBKG (inhibitor of nuclear factor kappa B kinase regulatory subunit gamma): ExTRI2; PMID 37436447
- MTOR (mechanistic target of rapamycin kinase): ExTRI2; PMID 30056112
- MYC (MYC proto-oncogene, bHLH transcription factor): ExTRI2; PMID 24332849
- PABPC1 (poly(A) binding protein cytoplasmic 1): ExTRI2; PMID 37757903
- PARP1 (poly(ADP-ribose) polymerase 1): ExTRI2; PMID 37838281
- PPP3CA (protein phosphatase 3 catalytic subunit alpha): ExTRI2 (2 up, 1 down); PMID 35271750
- RUNX1 (RUNX family transcription factor 1): ExTRI2 (2 up, 1 down); PMID 36949071
- SLC9A3 (solute carrier family 9 member A3): ExTRI2 (1 up, 1 down); PMID 33095475
- SOX21 (SRY-box transcription factor 21): ExTRI2; PMID 36335356
- SYK (spleen associated tyrosine kinase): ExTRI2 (1 up, 1 down); PMID 32015510
- TBP (TATA-box binding protein): ExTRI2; PMID 26393420

Targets with no sign in the literature, given a positive sign by the database's default rules (11):
- AR (androgen receptor): ExTRI2; PMID 16368182, 26555087
- BECN1 (beclin 1): ExTRI2; PMID 21962518
- CTNNB1 (catenin beta 1): ExTRI2; PMID 37611590
- ITGB1 (integrin subunit beta 1): ExTRI2; PMID 28851806
- MDM2 (MDM2 proto-oncogene): ExTRI2; PMID 28587923
- PGK1 (phosphoglycerate kinase 1): ExTRI2; PMID 36807568
- RFC2 (replication factor C subunit 2): ExTRI2; PMID 35791074
- RPS2 (ribosomal protein S2): ExTRI2; PMID 37930887
- SMAD4 (SMAD family member 4): ExTRI2; PMID 31721429
- SNX3 (sorting nexin 3): ExTRI2; PMID 18632802
- ZEB1 (zinc finger E-box binding homeobox 1): ExTRI2; PMID 36940483
